MNXR170314: reaction in the MetaNetX namespace

Reaction: a uridine in tRNA (MNXM1090632) = a pseudouridine in tRNA (MNXM1090785)
Not balanced or not checked.
Compounds:
- a uridine in tRNA (MNXM1090632; rheaG:13339)
- a pseudouridine in tRNA (MNXM1090785; rheaG:13934)

The same reaction in each source database:
- Rhea 54572: a uridine in tRNA = a pseudouridine in tRNA
